Caption: Biosynthetic pathways for the primary derivatives of l-Trp.Heterologous genes and enzymes are indicated in blue. IPA, indole-3-pyruvic acid; IAAId, indole-3-acetaldehyde; IAA, indole-3-acetic acid; IAN, indole-3-acetonitrile; IAOx, indole-3-acetaldoxime; 5-HTP, 5-hydroxytryptophan; 5-HT, 5-hydroxytryptamine; tnaA, the gene encoding tryptamine N-acetyltransferase; FMO, flavin-containing monooxygenase; TAA1, tryptophan aminotransferase of arabidopsis 1; TPH, tryptophan hydroxylase; AANAT, arylalkylamine N-acetyltransferase; SNAT, serotonin N-acetyltransferase; ASMT, acetylserotonin O-methyltransferase; COMT, caffeic acid O-methyltransferase; CYP79B2, cytochrome P450 79B2; CYP83B1, cytochrome P450 83B1; iaaM, indole-3-acetamide monooxygenase; iaaH, indole-3-acetamide hydrolase; NIT1-3, nitrilase 1–3; ipadC, the gene encoding indole pyruvic acid decarboxylase; YUCs, YUCCA family monooxygenases; TDC, tryptophan decarboxylase; MAO, monoamine oxidase
Paper: Advances in the microbial biosynthesis of ʟ-tryptophan and its derivatives. Honghao Li, et al. Biodes Res. 2025 Dec;7(4). PMC13109307, F3
Pathway figure: Biosynthetic pathways for the primary derivatives of l-Trp
